This review provides a comprehensive overview of Sweroside, encompassing its biosynthesis, pharmacokinetics, biological activities, and therapeutic potential
Sweroside: unveiling broad therapeutic potential—from mechanistic insights to clinical potential. Liu Peng, et al. Front Pharmacol. 2025;16(NA). PMC12339515, F0

This review provides a comprehensive overview of Sweroside, encompassing its biosynthesis, pharmacokinetics, biological activities, and therapeutic potential. It emphasizes Sweroside’s multi-target effects, including hepatoprotection, anti-inflammatory, and neuroprotective properties, mediated through critical signaling pathways. Additionally, it explores strategies to enhance bioavailability, such as nanotechnology and structural modifications, highlighting its potential in tackling complex diseases

Automatic matches of the figure's words to Homo sapiens gene names (unchecked): MTOR, CYP3A4, TNF, ICAM1, BMP2, SIRT1, FOXO1, CDK4, BAD, NLRP3, KEAP1, BAX, CD44
